Glutamine catabolic process 5 (Mouse)
Organism: Mus musculus
Type: Gene Ontology causal activity model
Gene products: Aldh18a1, Gls, Pycr3, Slc38a1

Activities in causal order:
1. L-glutamine transmembrane transporter activity, enabled by Slc38a1 [direct assay: PMID 11325958]
   L-glutamine zwitterion => L-glutamine zwitterion
   occurs in: plasma membrane [PMID 11325958]
   is causally upstream of step 2 (Gls glutaminase activity)

2. glutaminase activity, enabled by Gls [direct assay, mutant phenotype: PMID 16641247, PMID 22228304, PMID 9170104]
   water + L-glutamine zwitterion => ammonium + L-glutamate(1-)
   occurs in: mitochondrial matrix [PMID 22228304]
   part of: L-glutamine catabolic process (primary input L-glutamine zwitterion) [PMID 16641247]
   small-molecule activator (+): hydrogenphosphate [PMID 22228304]
   provides input for step 3 (Aldh18a1 delta1-pyrroline-5-carboxylate synthetase (NADP+) activity)

3. delta1-pyrroline-5-carboxylate synthetase (NADP+) activity, enabled by Aldh18a1 [direct assay: PMID 10037775]
   hydron + NADPH + L-glutamate(1-) + ATP(4-) => NADP(+) + hydrogenphosphate + ADP(3-) + L-glutamic 5-semialdehyde zwitterion
   occurs in: mitochondrial matrix [PMID 40355545]
   part of: L-glutamate catabolic process (part of L-glutamine catabolic process (primary input L-glutamine zwitterion)) [PMID 10037775]
   is constitutively upstream of step 4 (Pycr3 pyrroline-5-carboxylate reductase activity)

4. pyrroline-5-carboxylate reductase activity, enabled by Pycr3 [sequence orthology: PMID 23024808]
   hydron + (S)-1-pyrroline-5-carboxylate + NADPH(4-) => L-proline zwitterion + NADP(3-)
   occurs in: cytosol [PMID 23024808]
   part of: L-glutamate catabolic process (part of L-glutamine catabolic process (primary input L-glutamine zwitterion)) [PMID 23024808]